Pathway figure: The role of IDO/kynurenine in cancer immunoediting
Paper: NAD-Biosynthetic and Consuming Enzymes as Central Players of Metabolic Regulation of Innate and Adaptive Immune Responses in Cancer. Valentina Audrito, et al. Front Immunol. 2019;10:1720. PMC6671870, F6
Possible Homo sapiens genes, matched automatically to the figure's text: TAM, IDO1, FOXP3

Caption: The role of IDO/kynurenine in cancer immunoediting. IDO1 is an enzyme involved in the catabolism of tryptophan (kynurenine pathway). IDO and kynurenine can be secreted by tumor and tolerogenic immune cells in the microenvironment where exert an immunosuppressive function polarizing myeloid cell toward M2 phenotype (TAM; MDSC) and suppressing effector T cell functions, while stimulating expansion and activation of permissive Treg population, increasing immune escape mechanisms (PD-1/PD-L1; CTLA-4/B7-1 crosstalk). Moreover, in the extracellular space, IDO1 depletes the essential amino acid tryptophan from the tumor microenvironment, favoring tumor growth. IDO1 inhibitors in combination with Immunotherapy aim to reverse immunoediting (backward arrow) by inhibiting and activating local immunosuppressive and tumor eradication mechanisms, respectively. PD-1, programmed cell death protein 1; PD-L1, PD-1 ligand; CTLA-4, Cytotoxic T-Lymphocyte Antigen 4; Foxp3, forkhead box P3; TAM, tumor-associated macrophages; MDSC, myeloid-derived suppressive cells.
